Skatole (cpd05228) in ModelSEED biochemistry

formula C9H9N, charge 0, mass 131.0; SMILES Cc1c[nH]c2ccccc12; InChIKey ZFRKQXVRDFCRJG-UHFFFAOYSA-N

Synonyms: 3-Methylindole; 3-methyl-1H-indole; 3-methyl-4,5-benzopyrrole; Skatol; beta-methylindole; methyl-3-indole

KEGG C08313; MetaCyc SKATOLE; ChEBI 9171

Formed in:
- H+ + Indoleacetate => CO2 + Skatole (rxn54628)
Consumed in:
- H2O + O2 + Skatole => H2O2 + indole-3-carbinol (rxn58710)